MNXR132999: indolepyruvate decarboxylase

Reaction: CO2 (MNXM13) + 4-fluorobenzaldehyde = 4-Fluorobenzoylformate (MNXM166363)
Mass and charge balanced.
Compounds:
- CO2 (MNXM13; chebi:16526), CO2, charge 0, SMILES O=C=O
- 4-fluorobenzaldehyde (named as in the source reaction)
- 4-Fluorobenzoylformate (MNXM166363; sabiorkM:20803), C8H5FO3, charge 0, SMILES O=C(O)C(=O)C1=CC=C(F)C=C1
EC numbers: 4.1.1.74 (indolepyruvate decarboxylase)

The same reaction in each source database:
- SABIO-RK 6855: 4-Fluorobenzoylformate = CO2 + 4-Fluorobenzaldehyde
